Proposed mechanism by which type-2 diabetes (T2DM) can affect the brain and leads to insulin resistance with subsequent effects on synaptic plasticity and mental health
Deterioration of plasticity and metabolic homeostasis in the brain of the UCD-T2DM rat model of naturally occurring type-2 diabetes. Rahul Agrawal, et al. Biochim Biophys Acta. ;1842(9):1313-1323. PMC4372388, F7

Proposed mechanism by which type-2 diabetes (T2DM) can affect the brain and leads to insulin resistance with subsequent effects on synaptic plasticity and mental health. It also suggests a mechanistic pathway by which insulin signaling and BDNF signaling can act on metabolic pathways that regulate brain plasticity and function. T2DM leads to the disruption of insulin and BDNF receptor signaling, thereby affecting the co-transcriptional regulator PGC-1α signaling. Impairment in PGC-1α function decreases mitochondrial biogenesis by suppressing mitochondrial DNA transcription, and mitochondrial proliferation through mitochondrial transcription factor A (TFAM). Reactive oxygen species (ROS), a byproduct of mitochondrial electron transport chain, leads to generation of 4-hydroxynonenal (4HNE) via lipid peroxidation. In turn, 4HNE disrupts mitochondrial function and overall neuronal functions. The treatment with liraglutide (LIR), a glucagon-like peptide-1 (GLP-1) agonist, prevents the detrimental influence of T2DM on synaptic plasticity by enhancing insulin receptor signaling in brain, and possibly by reducing oxidative stress (ROS). Dietary energy restriction (RES) mainly increases mitochondrial biogenesis, thereby helping to preserve brain plasticity and mental health under diabetic condition. Overall, these events are important to understand how T2DM influences brain functions and synaptic plasticity. The insulin and mitochondrial interventions appear crucial for the maintenance of neuronal function and promote mental health.

Candidate Homo sapiens genes, from OCR of the figure and alias matching: BDNF, PPARGC1A, NTRK2, IRS1, CD300C
